PAFAH1B1-PAFAH1B2-PAFAH1B3 complex
Organism: Mammalia
Source: CORUM 5.0

Subunits:
- PAFAH1B1
- PAFAH1B2
- PAFAH1B3